Phosphatidylethanolamine Biosynthesis PE(11D3/9M5) (SMP0030330, PW031212)

Organism: Homo sapiens
Category: Metabolite Pathway / Metabolic

Description
Phosphatidylethanolamines (PE) are a class of phospholipids that incorporate a phosphoric acid headgroup into a diacylglycerol backbone. They are the second most abundant phospholipid in eukaryotic cell membranes, and contrary to phosphatidylcholine, it is concentrated with phosphatidylserine in the cell membrane's inner leaflet. In Homo sapiens, there exist two phosphatidylethanolamine biosynthesis pathways. In the visualization, all enzymes that are dark green in colour are membrane-localized. The first pathway synthesizes phosphatidylethanolamine from ethanolamine via the Kennedy pathway. First, the cytosol-localized enzyme choline/ethanolamine kinase catalyzes the conversion of choline into phosphocholine. Second, choline-phosphate cytidylyltransferase, localized to the endoplasmic reticulum membrane, catalyzes the conversion of phosphocholine to CDP-choline. Last, choline/ethanolaminephosphotransferase catalyzes phosphatidylcholine biosynthesis from CDP-choline. It requires either magnesium or manganese ions as cofactors. Phosphatidylethanolamine is also synthesized from phosphatidylserine at the mitochondrial inner membrane by phosphatidylserine decarboxylase. Phosphatidylserine, itself, is synthesized using a base-exchange reaction with phosphatidylcholine. This reaction is catalyzed by phosphatidylserine synthase which is located in the endoplasmic reticulum membrane.

Proteins
Phosphatidylserine synthase 1 (PTDSS1, P48651); Phosphatidylserine decarboxylase proenzyme (PISD, Q9UG56); Ethanolamine-phosphate cytidylyltransferase (PCYT2, Q99447); Choline/ethanolaminephosphotransferase 1 (CEPT1, Q9Y6K0); Choline kinase alpha (CHKA, P35790)

Metabolites
Adenosine diphosphate; Adenosine triphosphate; CDP-Ethanolamine; Carbon dioxide; Choline; Cytidine monophosphate; Cytidine triphosphate; DG(11D3/9M5/0:0); Ethanolamine; Hydrogen Ion; L-Serine; O-Phosphoethanolamine; PC(11D3/9M5); PE(11D3/9M5); PS(11D3/9M5); Pyrophosphate

Reactions and transport
1. Ethanolamine + Adenosine triphosphate => Adenosine diphosphate + Hydrogen Ion + O-Phosphoethanolamine; catalysed by Choline kinase alpha (CHKA); EC 2.7.1.82
2. Cytidine triphosphate + O-Phosphoethanolamine => CDP-Ethanolamine + Pyrophosphate; catalysed by Ethanolamine-phosphate cytidylyltransferase (PCYT2); EC 2.7.7.14
3. CDP-Ethanolamine + DG(11D3/9M5/0:0) => Cytidine monophosphate + PE(11D3/9M5); catalysed by Choline/ethanolaminephosphotransferase 1 (CEPT1)
4. L-Serine + PC(11D3/9M5) => Choline + PS(11D3/9M5); catalysed by Phosphatidylserine synthase 1 (PTDSS1); EC 2.7.8.-
5. PS(11D3/9M5) => Carbon dioxide + PE(11D3/9M5); catalysed by Phosphatidylserine decarboxylase proenzyme (PISD)

Linked pathways
Phosphatidylcholine Biosynthesis via PC(11D3/9M5)

References
PMID 22791820, PMID 10893425, PMID 19915674, PMID 1618328, PMID 16554811, PMID 15489334, PMID 9083101, PMID 14702039